Water Pollutants, Chemical
Unio pictorum, Comparative Toxicogenomics Database, MeSH D014874

Water Pollutants, Chemical results in decreased expression of protein:
- GSR (PMID 20674048)
